C7 (complement component 7)
Signalling relations curated in SPIKE. Organism: Homo sapiens.

- Upstream: C6 activates (+) C7. Extracted automatically from Kegg XML filespath:hsa04610
- Downstream: C7 activates (+) Complement component 8 by physical interaction, acting on C8A. Imported from Kegg by Jeckie Assa [Bubeck 2011, PMID 21073882]